Pathogenesis of AIDP pathway
Fusion of molecular mimicry, epigenetic predisposition, and new onset GBS: a narrative review of current understanding and future directions. Aiza Ahsan, et al. Ann Med Surg (Lond). 2026 Feb;88(2). PMC12889248, F1

Pathogenesis of AIDP pathway. (1) Post-infectious foreign antigens with molecular mimicry are sensed by antigen presenting cells (e.g., macrophage). (2) Macrophage initiates Innate immune response by activating naive T-cell activation. (3) Pro-inflammatory markers are released. (4) Th1, Th17 cells along with autoantigens released by the B-cells released into the body infiltrate the nerve cells and disrupt the blood–nerve barrier and attract macrophages. (5) Activated Immune cells attack the myelin sheath proteins such as P0, PM22, P2 and strip Schwann-cell myelin via Fc and complement pathways leading to loss of myelin causing slowed nerve conduction and muscle weakness

Automatic matches of the figure's words to Homo sapiens gene names (unchecked): IL1B, IL6, ICAM1
